ARSA (Arylsulfatase A, P15289), Homo sapiens
============================================

Lipid metabolism enzyme curated in SwissLipids (SLP:000000913). Curated reactions: 1.

- Sulfogalactosyl ceramide (d18:1(4E)) + H2O => Galactosyl ceramide (d18:1(4E)) + H+ + sulfate [RHEA:21301]